EC 2.7.2.10: phosphoglycerate kinase (GTP) (BRENDA)
Reaction: GTP + 3-phospho-D-glycerate = GDP + 3-phospho-D-glyceroyl phosphate
Class: Transferases > Transferring phosphorus-containing groups > Phosphotransferases with a carboxy group as acceptor
Synonyms: 3-phosphoglycerate kinase, kinase (phosphorylating), phosphoglycerate (guanosine triphosphate), kinase, phosphoglycerate (phosphorylating guanosine triphosphate), PGK
BRENDA pathways: glycolysis; photosynthesis
KEGG pathways: Biosynthesis of secondary metabolites; Carbon fixation in photosynthetic organisms; Glycolysis / Gluconeogenesis; Microbial metabolism in diverse environments
MetaCyc pathways: 1-butanol autotrophic biosynthesis (engineered); Bifidobacterium shunt; Calvin-Benson-Bassham cycle; Entner-Doudoroff pathway I; formaldehyde assimilation III (dihydroxyacetone cycle); gluconeogenesis I; gluconeogenesis III; glycerol degradation to butanol; glycolysis I (from glucose 6-phosphate); glycolysis II (from fructose 6-phosphate); glycolysis III (from glucose); glycolysis IV; heterolactic fermentation; sucrose biosynthesis I (from photosynthesis); superpathway of glucose and xylose degradation

Protein:
- Entamoeba histolytica [Reeves 1974]
- HM1:IMSS; Entamoeba histolytica, Entamoeba histolytica HM1:IMSS [Encalada 2009]

Natural substrates and products:
- GDP + 3-phospho-D-glyceroyl 1-phosphate <=> GTP + 3-phospho-D-glycerate (production of GTP); Entamoeba histolytica [Reeves 1974]

Substrates and products:
- ATP + 3-phospho-D-glycerate <=> ADP + 3-phospho-D-glyceroyl 1-phosphate (in glycolytic direction selectivity for GDP over ADP is 150-fold, selectivity for GTP over ATP is about 50fold); Entamoeba histolytica [Reeves 1974]
- GDP + 3-phospho-D-glyceroyl 1-phosphate <=> GTP + 3-phospho-D-glycerate; Entamoeba histolytica, Entamoeba histolytica HM1:IMSS [Encalada 2009]
- GTP + 3-phospho-D-glycerate -> GDP + 3-phospho-D-glyceroyl phosphate; Entamoeba histolytica [Reeves 1974]
- GTP + 3-phospho-D-glycerate <=> GDP + 3-phospho-D-glyceroyl 1-phosphate; Entamoeba histolytica, Entamoeba histolytica HM1:IMSS [Encalada 2009]
- GTP + 3-phospho-D-glycerate <=> GDP + 3-phospho-D-glyceroyl 1-phosphate (in glycolytic direction selectivity for GDP over ADP is 150-fold, selectivity for GTP over ATP is about 50fold); Entamoeba histolytica [Reeves 1974]
- ITP + 3-phospho-D-glycerate <=> IDP + 3-phospho-D-glyceroyl 1-phosphate (in glycolytic direction 40% of the activity with GDP, 30% of the activity with GTP); Entamoeba histolytica [Reeves 1974]

Cofactors:
- GDP (displays higher activity with GDP/GTP and lower affinities for the adenine nucleotides); Entamoeba histolytica [Encalada 2009]
- GTP (displays higher activity with GDP/GTP and lower affinities for the adenine nucleotides); Entamoeba histolytica [Encalada 2009]

Metals and ions:
- MgCl2; Entamoeba histolytica [Encalada 2009]

KM:
- 0.016 mM for GTP (wild-type, in cytosolic-enriched cellular extracts, at 37°C, pH 7.0); Entamoeba histolytica [Encalada 2009]
- 0.07 mM for GDP (wild-type, in cytosolic-enriched cellular extracts, at 37°C, pH 7.0); Entamoeba histolytica [Encalada 2009]
- 0.108 mM for GTP (recombinant purified wild-type, at 37°C, pH 7.0); Entamoeba histolytica [Encalada 2009]
- 0.112 mM for GDP (recombinant purified wild-type, at 37°C, pH 7.0); Entamoeba histolytica [Encalada 2009]
- 0.115 mM for GTP (recombinant purified mutant V311L, at 37°C, pH 7.0); Entamoeba histolytica [Encalada 2009]
- 0.155 mM for GDP (recombinant purified mutant Y239F, at 37°C, pH 7.0); Entamoeba histolytica [Encalada 2009]
- 0.158 mM for GDP (recombinant purified mutant E309Q, at 37°C, pH 7.0); Entamoeba histolytica [Encalada 2009]
- 0.167 mM for GTP (recombinant purified mutant Y239F, at 37°C, pH 7.0); Entamoeba histolytica [Encalada 2009]
- 0.168 mM for GDP (recombinant purified mutant V311L, at 37°C, pH 7.0); Entamoeba histolytica [Encalada 2009]
- 0.169 mM for GTP (recombinant purified mutant E309M, at 37°C, pH 7.0); Entamoeba histolytica [Encalada 2009]
- 0.208 mM for GDP (recombinant purified mutant E309M, at 37°C, pH 7.0); Entamoeba histolytica [Encalada 2009]
- 0.25 mM for GTP (pH 7, 30°C); Entamoeba histolytica [Reeves 1974]
- 0.3 mM for GDP (pH 7, 30°C); Entamoeba histolytica [Reeves 1974]
- 0.3 mM for GTP (recombinant purified mutant E309Q, at 37°C, pH 7.0); Entamoeba histolytica [Encalada 2009]
- 0.348 mM for GTP (recombinant purified mutant Y239F/E309M, at 37°C, pH 7.0); Entamoeba histolytica [Encalada 2009]
- 0.4 mM for 3-phospho-D-glycerate (pH 7, 30°C); Entamoeba histolytica [Reeves 1974]
- 0.7 mM for IDP (pH 7, 30°C); Entamoeba histolytica [Reeves 1974]
- 0.8 mM for ITP (pH 7, 30°C); Entamoeba histolytica [Reeves 1974]
- 0.802 mM for GDP (recombinant purified mutant Y239F/E309M, at 37°C, pH 7.0); Entamoeba histolytica [Encalada 2009]
- 1.2 mM for ATP (pH 7, 30°C); Entamoeba histolytica [Reeves 1974]
- 10 mM for ADP (pH 7, 30°C); Entamoeba histolytica [Reeves 1974]

Specific activity:
- 52 µmol/min/mg (GDP + 3-phospho-D-glyceroyl phosphate); Entamoeba histolytica [Reeves 1974]

Localisation:
- cytosol; Entamoeba histolytica [Encalada 2009]

Variants:
- E309M (increases catalytic efficiency (Vm/Km) with ADP/ATP as a result of both, increased Vm and decreased Km values); Entamoeba histolytica [Encalada 2009]
- E309Q (increases catalytic efficiency (Vm/Km) with ADP/ATP as a result of both, increased Vm and decreased Km values); Entamoeba histolytica [Encalada 2009]
- V311L (increases catalytic efficiency (Vm/Km) with ADP/ATP as a result of both, increased Vm and decreased Km values. Is monomeric as the wild-type); Entamoeba histolytica [Encalada 2009]
- Y239F (increases catalytic efficiency (Vm/Km) with ADP/ATP as a result of both, increased Vm and decreased Km values); Entamoeba histolytica [Encalada 2009]
- Y239F/E309M (higher catalytic efficiency in the double mutant is achieved mainly due to an increased affinity for ADP/ATP with a concomitant diminished affinity for GDP/GTP. Is monomeric as the wild-type); Entamoeba histolytica [Encalada 2009]

Subunits:
- monomer; Entamoeba histolytica [Encalada 2009]

Thermal stability:
- 50 °C (wild-type, mutants V311L and Y239F/E309Q incubated for 1-12 min do not show drastic reductions in activity at 50°C. 30% of their initial activities decay after 1 min incubation at 60°C); Entamoeba histolytica [Encalada 2009]

Stability:
- upon concentration by vacuum dialysis against 20 mM imidazole buffer, pH 7, a loss of about 40% of activity occurs; Entamoeba histolytica [Reeves 1974]

Storage:
- -22°C, 50% glycerol (v/v), 4-7 months; Entamoeba histolytica [Encalada 2009]
- 4°C, concentrated enzyme solution, 10% loss of activity per week; Entamoeba histolytica [Reeves 1974]

Cloning:
- mutant proteins cloned into the pGEM-T-easy vector, further cloned into the pET28 expression vector, wild-type and mutants overexpressed as N-terminal histidine-tailed recombinant proteins in Escherichia coli BL21DE3pLysS cells; Entamoeba histolytica [Encalada 2009]

Purification:
- partial; Entamoeba histolytica [Reeves 1974]
- wild-type and mutants purified by metal-affinity chromatography, mutants purified more than 98%; Entamoeba histolytica [Encalada 2009]

Names used:
- 3-phosphoglycerate kinase; Entamoeba histolytica [Encalada 2009]
- PGK; Entamoeba histolytica [Encalada 2009]

References:
[Reeves 1974] Reeves, R.E.; South, D.J. Phosphoglycerate kinase (GTP). An enzyme from Entamoeba histolytica selective for guanine nucleotides (1974), Biochem. Biophys. Res. Commun., 58, 1053-1057.
[Encalada 2009] Encalada, R.; Rojo-Dominguez, A.; Rodriguez-Zavala, J.S.; Pardo, J.P.; Quezada, H.; Moreno-Sanchez, R.; Saavedra, E. Molecular basis of the unusual catalytic preference for GDP/GTP in Entamoeba histolytica 3-phosphoglycerate kinase (2009), FEBS J., 276, 2037-2047.